Glaucoma
Organism: Homo sapiens
Source: DisGeNet, disease

Members (7):
- CDKN2A, CDKN2B, LTBP2, MYLK, SLC4A4, TDRD7, TGFB2